Organism: Homo sapiens

Complexes listed under this subunit:
[this subunit] x4 [PDB; PDB:7oqz]

Subunit: TMEM45A